HAC1 (SGD:S000001863)
Organism: Saccharomyces cerevisiae S288C
Type: Gene Ontology causal activity model

Annotated activities:
- HAC1 has DNA-binding transcription factor activity, RNA polymerase II-specific [PMID 15141165]
- HAC1 acts in positive regulation of transcription by RNA polymerase II (part of endoplasmic reticulum unfolded protein response) [PMID 8898193]
- HAC1 acts in response to endoplasmic reticulum stress [PMID 26966233]
- HAC1 acts in endoplasmic reticulum unfolded protein response [PMID 16582425]
- HAC1 acts in negative regulation of transcription by RNA polymerase II (part of meiotic cell cycle) [PMID 15141165]
- HAC1 acts in positive regulation of transcription by RNA polymerase II [PMID 9077435]
Other statements:
- HAC1 (located in nucleus) [PMID 8898193]